A KEGG ortholog group

Functional classification
* KEGG Orthology (KO) > Brite Hierarchies > Protein families: metabolism > Glycosyltransferases
* Glycosyltransferases > Terminal extension > Sialyltransferase

The ortholog described above: alpha-N-acetyl-neuraminate alpha-2,8-sialyltransferase (sialyltransferase 8C)
KEGG ortholog K06613
Symbol: ST8SIA3
EC: 2.4.3.-

Genes in model organisms
* Homo sapiens (human): ST8SIA3
* Mus musculus (house mouse): St8sia3
* Rattus norvegicus (rat): St8sia3
* Danio rerio (zebrafish): st8sia3

Cross-references
* GO: 0003828
* CAZy: GT29

References
* Lee YC et al. Cloning and expression of cDNA for a human Sia alpha 2,3Gal beta 1, 4GlcNA:alpha 2,8-sialyltransferase (hST8Sia III). Arch Biochem Biophys 360:41-6 (1998) PMID:9826427
